Curated chemical-gene interactions, Comparative Toxicogenomics Database
Organism: organism not stated

Interactions in context:
- the compound binds to and results in decreased activity of CRHR1 protein (PMID 23831372)

Compound: BMS-764459 (MeSH C584056)
